Curated chemical-gene interactions, Comparative Toxicogenomics Database
Organism: Xenopus laevis

The compound results in decreased expression of mRNA:
- DIO2.L, TRH.S, TSHB.S (PMID 31276910)

The compound results in increased activity of protein:
- CAT (PMID 31276910)

The compound results in increased expression of mRNA:
- THRB.S (PMID 31276910)

Interactions in context:
- the compound inhibits the reaction [[6-fluorotestosterone co-treated with Norgestrel] binds to and results in increased activity of AR.L protein] (PMID 33049310)
- the compound binds to and results in increased activity of ESR1.L protein (PMID 33049310)
- the compound binds to and results in increased activity of ESR2.L protein (PMID 33049310)

Effects on cell and tissue processes:
- the compound results in decreased amphibian larval development, in Body Regions (PMID 31276910)
- the compound affects feeding behavior (PMID 31276910)
- the compound results in increased lipid oxidation, in Tissues (PMID 31276910)
- [the compound results in increased lipid oxidation] which results in increased abundance of Malondialdehyde, in Tissues (PMID 31276910)
- the compound affects locomotory behavior (PMID 31276910)
- the compound results in increased negative regulation of thyroid hormone generation, in Tissues (PMID 31276910)
- [the compound results in increased negative regulation of thyroid hormone generation] which results in decreased abundance of Thyroxine, in Tissues (PMID 31276910)
- [the compound results in increased negative regulation of thyroid hormone generation] which results in decreased abundance of Triiodothyronine, in Tissues (PMID 31276910)
- the compound results in increased positive regulation of glutathione peroxidase activity, in Tissues (PMID 31276910)
- the compound results in increased positive regulation of superoxide dismutase activity, in Tissues (PMID 31276910)
- the compound affects thyroid gland development, in Thyroid Gland (PMID 31276910)

Compound: bifenthrin (MeSH C099952)
